Data on one enzyme class from the literature (BRENDA) (part 4 of 21)
Reaction: the C-O-P bond 3' to the apurinic or apyrimidinic site in DNA is broken by a beta-elimination reaction, leaving a 3'-terminal unsaturated sugar and a product with a terminal 5'-phosphate

Natural substrates and products (continued):
- DNA -> fragments of DNA; further papers [Inoue 1978, Shaper 1982, Katcher 1983, Brent 1983, Armel 1984, Spiering 1986, Robson 1991, Demple 1991, Cheng 1992, Sako 1980, Frost 1984, Nes 1980b, Henner 1987, Doetsch 1986, Kow 1987, Asahara 1989, Cunningham 1989, Dizdaroglu 1993, Fu 1992, Kuo 1992, Helland 1986, Warner 1981, Kim 1993, Malvy 1990, Grafstrom 1982b]
- DNA -> fragments of DNA; further papers [Aburatani 1997, Beloglazova 1997, Chaudhry 1997, Chaudhry 1995, Eide 2001, Grosch 1999, Hahn 1999, Hilbert 1997, Ikeda 1998, Ishchenko 2003, Lebedeva 2002, Lucas 1999, Marenstein 2003, Meadows 2003, Mguyen 2000, Micolas 1998, Pope 2002, Purmal 1996, Roldan-Arjona 2000, Sarker 1998, Tom 2001, Unk 2000, Xu 2003, Xu 1998, Yoshida 2003]
- DNA -> fragments of DNA; further papers [You 1998, Grafstrom 1982c, Georgiadis 2008, Al-Attar 2010, Barraza-Salas 2010, Timofeyeva 2009]
- DNA -> fragments of DNA (DNA repair enzyme is involved in base excision repair of apurinic/apyrimidinic sites after oxidative DNA damage); Rattus norvegicus [Dagci 2008]
- DNA -> fragments of DNA (DNA single-strand breaks containing 3'-blocking groups are generated from attack of the sugar backbone by reactive oxygen species or after base excision by DNA glycosylase, apurinic, apyrimidinic (AP) lyases); Leishmania major [Castillo-Acosta 2009]
- DNA -> fragments of DNA (DNA single-strand breaks containing 3'-blocking groups are generated from attack of the sugar backbone by reactive oxygen species or after base excision by DNA glycosylase/apurinic/apyrimidinic (AP) lyases); Homo sapiens [Castillo-Acosta 2009]
- DNA -> fragments of DNA (The latter lesions are processed by AP endonucleases, which are important components of the base excision repair pathway); Bacillus subtilis [Ibarra 2008]
- DNA -> fragments of DNA (base excision repair (BERa) pathway is initiated by lesion-specific glycosylases that excise the damaged base from the sugar-phosphate backbone, resulting in a potentially cytotoxic apurinic/apyrimidinic (AP) site intermediate that becomes the substrate for the major human AP endonuclease); Homo sapiens [Zawahir 2009]
- DNA -> fragments of DNA (bifunctional enzyme is involved in base excision repair, it is a bifunctional DNA glycosylase/apurinic/apyrimidinic lyase which removes hydrated, reduced, or oxidized bases from the DNA backbone as the initial step of base excision repair); Homo sapiens [Guay 2008]
- DNA -> fragments of DNA (multifunctional enzyme involved in DNA base excision repair of oxidative DNA damage and in redox regulation of a number of transcription factors); Rattus norvegicus [Jiang 2008]
- DNA => fragments of DNA (enzyme plays an important role in oxidative signalling, transcription factor regulation, and cell cycle control); Mus musculus [Merluzzi 2008]
- DNA => fragments of DNA (oxidative DNA damage is primarily reversed by the base excision repair pathway, initiated by N-glycosylase apurinic/apyrimidinic lyase proteins); Saccharomyces cerevisiae [Agger 2008]
- DNA containing apurinic/apyrimidinic site -> DNA fragments; Homo sapiens [Mundle 2009]
- DNA containing apurinic/apyrimidinic sites -> fragments of DNA (C4'-oxidized abasic sites are efficiently excised via intermediate Schiff-base formation. Activity is 100fold less efficient than repair by exonuclease III); Escherichia coli [Greenberg 2004]
- DNA containing apurinic/apyrimidinic sites -> fragments of DNA (apurinic/apyrimidinic endonuclease Nfo protects Bacillus subtilis spores from DNA damage accumulated during spore dormancy); Bacillus subtilis [Salas-Pacheco 2005]
- DNA containing apurinic/apyrimidinic sites -> fragments of DNA (hydrogen bonds to phosphate groups 3' to the cleavage site is essential for the binding of the enzyme to the product DNA, which may be necessary for efficient functioning of the base excision rapair pathway); Homo sapiens [Izumi 2004]
- DNA containing apurinic/apyrimidinic sites -> fragments of DNA (inducible enzyme, the enzyme exhibits endonucleolytic activity and is regulated as part of the acid-adaptive response of the organism. Smx is likely the primary, if not the sole, AP endonuclease induced during growth at low pH values, loss of Smx activity renders the mutant strain sensitive to hydrogen peroxide treatment but relatively unaffected by acid-mediated damage or near-UV irradiation); Streptococcus mutans, Streptococcus mutans GS-5 [Faustoferri 2005]
- DNA containing tamdem dihydrouracil -> ? (the human AP endonuclease APE1 can process the 3' termini generated by human endonuclease III (hNTH) and endonuclease VIII. Both human endonuclease III and endonuclease VIII cannot completely remove both dihydrouracil lesions. With the participation of APE1 and polynucleotide kinase, the 3'-lesions remaining in the products of the reaction with human endonuclease III and endonuclease VIII can efficiently removed. The resulting products can be utilized by repair DNA polymerases as primers for repair synthesis); Homo sapiens [Ali 2005]
- DNA containing tandem dihydrouracil -> ? (the human AP endonuclease APE1 can process the 3' termini generated by human endonuclease III (hNTH) and endonuclease VIII. Both human endonuclease III and endonuclease VIII cannot completely remove both dihydrouracil lesions. With the participation of APE1 and polynucleotide kinase, the 3'-lesions remaining in the products of the reaction with human endonuclease III and endonuclease VIII can efficiently removed. The resulting products can be utilized by repair DNA polymerases as primers for repair synthesis); Homo sapiens [Ali 2005]
- DNA with an abasic site -> ? (the enzyme is part of the base excision repair (BER) pathway. It protects from oxidative damage by removing the major product of DNA oxidation, 8-oxoguanine, from single- and double-stranded DNA substrates); Pyrobaculum aerophilum, Pyrobaculum aerophilum DSM 7523 [Sartori 2004]
- DNA with an abasic site -> DNA with 5'-phosphate terminus + DNA with 3'-alpha,beta-unsaturated aldehyde (the enzyme excises an oxidatively-damaged form of guanine. Bifunctional enzyme with both DNA glycosylase and apurinic/apyrimidinic lyase activities); Archaeoglobus fulgidus [Chung 2001]

Substrates and products:
- 25-mer oligonucleotide 5'-labeled with P32 containing tetrahydrofuran as abasic site analog; Homo sapiens [Zawahir 2009]
- AP endo cleaves the Rp but not the Sp stereoisomer of DNA phosphorothioate oligomers, albeit slowly with respect to a phosphodiester substrate; Homo sapiens [Mundle 2009]
- APE1 adopts a partially unfolded state, which is proposed to be the redox active form of the enzyme; Homo sapiens [Su 2011]
- APE1 at low concentrations does not have any effect on 5'-Cy3-CrUAGGTAGTTATCCrUAG-Black Hole Quencher1-3' (OligoII), under similar conditions, the recombinant APE1 has no effect on fluorescently labeled or 32P-labeled DNAOligoI; Homo sapiens, Rattus norvegicus [Kim 2010]
- APE1 cleaved AP sites in the structure of DNA/RNAx02hybrid (DNA strand), singlex02stranded RNA, single-stranded DNA, and double-stranded regions of pseudo-triplex DNA-RNA complexes modeling replication and transcription intermediates. APE1 exhibits endonuclease activity during hydrolysis of an AP site on a single-stranded DNA. The activity on the single-stranded DNA is 20fold lower than on double-stranded DNA. As in the case of double-stranded DNA, endonuclease activity of APE1 depended on the presence of magnesium ions. the cleavage of single-stranded DNA with an AP site does not depend on the presence of DNA glycosylases, and it is not inhibited by the reaction product. Complexes of APE1 with double-stranded DNA containing an tetrahydrofuran residue in the center of a non-cleaved strand are not detected; Homo sapiens [Dyrkheeva 2016]
- APE1 most efficiently binds to DNA substrate bearing tetrahydrofuran in the middle of one of the strands (AP-dsDNA); Mus musculus [Dyrkheeva 2008]
- APE1 the base excision DNA repair system catalyzes the hydrolysis of the phosphodiester bond on the 5'-side of an apurinic/apyrimidinic site (AP-site) to give the 5'-phosphate and 3'-hydroxyl group. APE1 exhibits also 3'-5'-exonuclease activity albeit less pronounced compared to its endonuclease activity; Homo sapiens [Kuznetsov 2016]
- DNA polymerase X, along with polymerization and 3'-5'-exonuclease activities, possesses an intrinsic abasic endonuclease activity. Both, abasic endonuclease and 3'-5'-exonuclease activities are genetically linked and governed by the same metal ligands located at the C-terminal polymerase and histidinol phosphatase domain of the polymerase; Bacillus subtilis [Banos 2010]
- DNA polymerase beta approaches the Ape1-DNA complex downstream of the incision site, displaces Ape1-DNA binding contacts including residues K227, K228, and K276, and in the process makes minimal interactions with lysine residues in the Ref1 domain, i.e. N-terminal residues 43-93; Homo sapiens [Yu 2010]
- KsgA does not remove C opposite normal bases, 7,8-dihydro-8-oxoguanine and 2-hydroxyadenine, KsgA does not excise thymine glycol, 5-formyluracil, and 5-hydroxymethyluracil opposite cytosine from double-stranded oligonucleotides; Escherichia coli, Escherichia coli KSR7 [Zhang-Akiyama 2009]
- The ratio of AP endo reaction product to STM7 49mer hairpin oligomers is varied. Product formation is maximal with an 8:1 ratio of STM7 acceptor to 5' thiophosphate donor DNA and by addition of extra ATP (0.5 mM) and ligase (60 units) midreaction; Homo sapiens [Mundle 2009]
- Used oligonucleotides are 54mers annealed to a complementary 18mer DNA to form the partial duplex substrates (54F-endbubble or 54F-centerbubble with 18DNA) and two 54mers annealed to create an 18-nt bubble structure (54Fendbubble or 54Fcenterbubble with 54bubble18comp). The abasic site is either centrally located (center bubble DNAs) or located at the ssDNA-dsDNA junction (end bubble DNAs). Ape1 most efficiently incised at an abasic site located centrally in the 18-nt bubble structure (54Fcenterbubble18-54bubblecomp), followed by the centrally located abasic site in the partial duplex DNA (54Fcenterbubble18-18DNA), the abasic site at an ssDNA/dsDNA junction in the bubble conformation (54Fendbubble18-54bubblecomp), and the abasic site at an ssDNA/dsDNA junction in partial duplex DNA (54Fendbubble18-18DNA); Homo sapiens [Berquist 2008]
- a 2'-OH on the sugar moiety is absolutely required for RNA cleavage by wild-type APE1, consistent with APE1 leaving a 3'-PO4 2? group following cleavage of RNA. the catalytic mechanisms for cleaving RNA, abasic single-stranded RNA, and abasic DNA are not identical; Homo sapiens [Kim 2011]
- a fluorophore-labelled 17-mer oligonucleotide DNA substrate is used; Homo sapiens [Kotera 2015]
- all known bacterial AP lyases and some at least of the mammalian ones, also acts as DNA glycosylases; Escherichia coli [Bailly 1989b]
- analysis of enzyme activity and kinetics with DNA substrates comprising duplexes of deoxyribonucleotides with one 5'-dangling end that contain a fluorescent 2-aminopurine residue at the 1st, 2nd, 4th, or 6th position from the 3'-end of the short oligonucleotide. The impact of the 3'-end nucleotide, which contains mismatched, undamaged bases or modified bases as well as an abasic site or phosphate group, on the efficiency of 3'-5'-exonuclease activity is determined. The rate-limiting step of 3'-nucleotide removal by APE1 in the 3'-5'-exonuclease process is the release of the detached nucleotide from the enzyme's active site. Exonuclease activity of APE1 is effective toward duplexes containing gaps or 5'-dangling ends. For the kinetic analysis of the 3'-5'-exonuclease reaction, the duplexes of 15 and 28 nucleotides (nt) with a 5'-dangling end served as model DNA substrates; Homo sapiens [Kuznetsova 2018a]
- analysis of structural rearrangements of the DNA substrates and uncleavable ligands during their interaction with Endo III using oligonucleotide duplexes containing 5,6-dihydrouracil, a natural abasic site, its tetrahydrofuran analogue, and undamaged duplexes carried fluorescent DNA base analogues 2-aminopurine and 1,3-diaza-2-oxophenoxazine as environment-sensitive reporter groups, pre-steady-state kinetic analysis, overview. Endo III induces several fast sequential conformational changes in DNA during binding, lesion recognition, and adjustment to a catalytically competent conformation. The glycosylase uses a multistep mechanism of damage recognition, which likely involves Gln41 and Leu81 as DNA lesion sensors; Escherichia coli [Kuznetsov 2015]
- bacteriophage T4 endonuclease V and Escherichia coli endonuclease II catalyze N-glycosylase and 3'-abasic endonuclease reaction, beta-elimination reaction; Escherichia coli, Tequatrovirus T4 [Manoharan 1988]
- diverse BS-AP DNA duplexes as substrates. Purified recombinant human APE1 is capable of forming the 50 kDa-adducts with efficiency of BS-AP DNAs cross-linking to APE1 being dependent on the mutual orientation of AP sites. Identification of APE1 as a target of cross-linking to BS-AP DNA, and cross-linking of cell extract proteins from HeLa cell cell extract to AP DNA with bistranded AP sites, and AP endonuclease activity of APE1 on BS-AP DNAs, detailed overview; Homo sapiens [Ilina 2018]
- electron microscopy imaging of APE1-DNA complexes reveals oligomerization of APE1 along the DNA duplex and APE1-mediated DNA bridging followed by DNA aggregation. APE1 polymerizes on both undamaged and damaged DNA in cooperative mode. Duplex DNA and diverse oligonucleotides with single base lesion are used as substrates, stopped-flow fluorescence measurements; Homo sapiens [Kladova 2018]
- enzyme HpXth removes the AP site, 3'-blocking sugar-phosphate, and 3'-terminal phosphate in DNA strand breaks with good efficiency (kcat/KM = 1.240, 0.044, and 0.0054 mM/min, respectively). In the presence of 1 or 5 mM Mg2+ or Mn2+, the purified recombinant His-tagged HpXth protein exerts an efficient AP site cleavage activity by generating fast-migrating 10mer cleavage fragments. 3'-Repair phosphodiesterase, 3'-phosphatase, and nucleotide incision activities of the HpXth protein, overview; Helicobacter pylori, Helicobacter pylori J99 / ATCC 700824 [Turgimbayeva 2018]
- enzyme also has DNA N-glycosylase activity; Escherichia coli, Bos taurus, Homo sapiens, Saccharomyces cerevisiae [Katcher 1983, Doetsch 1986, Kow 1987, Kuo 1992, Warner 1981, Hilbert 1997, Meadows 2003]
- enzyme displays AP endonuclease, 3'-repair phosphodiesterase, 3'-phosphatase and 3'-5' exonuclease activities. Enzyme removes 3'-blocking sugar-phosphate and 3'-phosphate groups with good efficiency but possesses a very weak AP endonuclease activity as compared to the human homologue APE1; Triticum aestivum [Joldybayeva 2014]
- enzyme has no biologically significant 3'-5'-exonuclease activity, the activity only manifests at enzyme concentrations elevated by 6-7 orders magnitude, activity does not show a preference to mismatched compared to matched DNA structures as well as to nicked or gapped DNA substrates; Homo sapiens [Lebedeva 2002]
- enzyme lacks 3'-endonuclease activity against undamaged DNA; Homo sapiens [Demple 1991]
- fluorescent-labeled oligodeoxynucleotides substrates are used, overview; Homo sapiens [Miroshnikova 2016]
- for APE1 in MEF extract, efficiency of formation of protein-DNA crosslinking changes depending on the nature of 5'-group flanking the nick in DNA structure: DNAFAP-pF (100%), DNAFAP-OH (68.2%), DNAFAP-flap (54.6%), DNAFAP-gap (44.2%), DNAFAP-rec (41.3%), DNAFAP-p (41.1%); Mus musculus [Dyrkheeva 2008]
- gelonin, pokeweed antiviral protein and ricin belong to the family of ribosome-inactivating proteins with DNA-glycosylase/AP-lyase activities; Homo sapiens [Micolas 1998]
- hOgg1 protein catalyzes the excision of 8-oxo-7,8-dihydroguanine and the incision of apurinic and apyrimidinic sites in DNA; Homo sapiens [van der Kemp 2004]

Enzyme: EC 4.2.99.18: DNA-(apurinic or apyrimidinic site) lyase.

References:
[Manoharan 1988] Manoharan, M.; Mazumder, A.; Ranson, S.C.; Gerlt, J.A.; Bolton, P.H. Mechanism of UV endonuclease V cleavage of abasic sites in DNA determined by 13C labeling (1988), J. Am. Chem. Soc., 110, 2690-2691.
[Bailly 1989b] Bailly, V.; Verly, W.G. AP endonuleases an AP lyases (1989), Nucleic Acids Res., 17, 3617-3618.
[Inoue 1978] Inoue, T.; Kada, T. Purification and properties of a Bacillus subtilis endonuclease specific for apurinic sites in DNA (1978), J. Biol. Chem., 253, 8559-8563.
[Shaper 1982] Shaper, N.L.; Grafstrom, R.H.; Grossman, L. Human placental apurinic/apyrimidinic endonuclease. Its isolation and characterization (1982), J. Biol. Chem., 257, 13455-13458.
[Katcher 1983] Katcher, H.L.; Wallace, S.S. Characterization of Escherichia coli x-ray endonuclease, endonulease II (1983), Biochemistry, 22, 4071-4081.
[Brent 1983] Brent, T.P. Properties of a human lymphoblast AP-endonuclease asociated with activity for DAN damaged by ultraviolet light, gamma-rays, or osmium tetroxide (1983), Biochemistry, 22, 4507-4512.
[Armel 1984] Armel, P.R.; Wallace, S.S. DNA repair in Saccharomyces, purification and characterization of apurinic endonuleases (1984), J. Bacteriol., 160, 895-902.
[Spiering 1986] Spiering, A.L.; Deutsch, W.A. Drosophila apurinic/apyrimidinic DNA endonucleases. Characterization of mechanism of action and demonstration of a novel type of enzyme activation (1986), J. Biol. Chem., 261, 3222-3228.
[Robson 1991] Robson, C.N.; Hickson, I.D. Isolation of cDNA clones encoding a human apurinic/apyrimidinic endonuclease that corrects DNA repair and mutagenesis defects in E. coli xth (exonuclease III) mutants (1991), Nucleic Acids Res., 19, 5519-5523.
[Demple 1991] Demple, B.; Herman, T.; Chen, D.S. Cloning and expression of APE, the cDNA encoding the major human apurinic exonuclease: definition of a family of DNA repair enzymes (1991), Proc. Natl. Acad. Sci. USA, 88, 11450-11454.
[Cheng 1992] Cheng, X.; Bunville, J.; Patterson, T.A. Nucleotide sequence of cDNA for a apurinic/apyrimidinic endonuclease from HeLa cells (1992), Nucleic Acids Res., 20, 370.
[Sako 1980] Sako, Y.; Uchida, A.; Kadota, H. Isolation Isolation and characterization of a magnesium-deoendebt apurinic sites specific endodeoxyribonuclease from BAcillus subtilis (1980), Agric. Biol. Chem., 44, 567-574.
[Frost 1984] Frost, B.F.; Small, G.D. Partial purification and characterization of the major endonuclease from Chlamydomonas reinhardtii (1984), Biochim. Biophys. Acta, 782, 170-176.
[Nes 1980b] Nes, I.F. Purification and characterization of an endonuclease specific for sites in DNA from a permanently established mouse palsmocytoma cell line (1980), Nucleic Acids Res., 8, 1575-1589.
[Henner 1987] Henner, W.D.; Kiker, N.P.; Jorgensen, T.J.; Munck, J.N. Purification and amino-terminal amino acid sequence of an apurinic/apyrimidinic endonuclease from calf thymus (1987), Nucleic Acids Res., 15, 5529-5544.
[Doetsch 1986] Doetsch, P.W.; Helland, D.E.; Haseltine, W.A. Mechanism of action of a mammalian DNA repair endonuclease (1986), Biochemistry, 25, 2212-2220.
[Kow 1987] Kow, Y.W.; Wallace, S.S. Mechanismm of action of Escherichia coli endonuclease III (1987), Biochemistry, 26, 8200-8206.
[Asahara 1989] Asahara, H.; Wistort, P.M.; Bank, J.F.; Bakerian, R.H.; Cunningham, R.P. Purification and characterization of Escherichia coli endonuclease III from the cloned m gene (1989), Biochemistry, 28, 4444-4449.
[Cunningham 1989] Cunningham, R.P.; Asahara, H.; Bank, J.F.; Scholes, C.P.; Salerno, J.C.; Surerus, K.; Münck, E.; McCracken, J.; Peisach, J.; Emptage, M.H. Endonuclease is an iron-sulfur protein (1989), Biochemistry, 28, 4450-4455.
[Dizdaroglu 1993] Dizdaroglu, M.; Laval, J.; Boiteux, S. Substrate specificity of the Escherichia coli endonuclease III: Excision of thymine- and cytosine-derived lesions in DNA produced by radiation-generated free radicals (1993), Biochemistry, 32, 12105-12111.
[Fu 1992] Fu, W.; O'Handley, S.; Cunningham, R.P.; Johnson, M.K. The role of the iron-sulfur cluster in Escherichia cloli endonuclease III. A resonance Raman strudy (1992), J. Biol. Chem., 267, 16135-16137.
[Kuo 1992] Kuo, C.F.; McRee, D.E.; Cunningham, R.P.; Tainer, J.A. Crystallization and crystallographic characterization of the iron-sulfur-containing DNA-repair enzyme endonuclease III form Escherichia coli (1992), J. Mol. Biol., 227, 347-351.
[Helland 1986] Helland, D.E.; Doetsch, P.W.; Haseltine, W.A. Substrate specificity of a mammalian DNA repair endonuclease that recognizes oxidative base damage (1986), Mol. Cell. Biol., 6, 1983-1990.
[Warner 1981] Warner, H.R.; Persson, M.L.; Bensen, R.J.; Mosbaugh, D.W.; Linn, S. Selective inhibition by harmane of apurinic/apyrimidinic endonuclease activity of phage T4-induced UV endonuclease (1981), Nucleic Acids Res., 9, 6083-6092.
[Kim 1993] Kim, Y.S.; Oh, S.H. Purification and some properties of apurinic/apyrimidinic DNA endonucleases in rat liver (1993), Int. J. Biochem., 25, 1925-1933.
[Malvy 1990] Malvy, C.; Pierre, J.; Lefrancois, M.; Markovits, J.; Garbay, C.; Roques, B. Low concentrations of acridine dimers ihibit Microsoccus AP endonuclease through interaction with apurinic sites in DNA (1990), Chem. Biol. Interact., 73, 249-260.
[Grafstrom 1982b] Grafstrom, R.H.; Shaper, N.L.; Grossman, L. Human placental apurinic/apyrimidinic endonuclease. Mechanism of action (1982), J. Biol. Chem., 257, 13459-13464.
[Aburatani 1997] Aburatani, H.; Hippo, Y.; Ishida, T.; Takashima, R.; Matsuba, C.; Kodama, T.; Takao, M.; Yasui, A.; Yamamoto, K.; Asano, M. Cloning and characterization of mammalian 8-hydroxyguanine-specific DNA glycosylase/apurinic, apyrimidinic lyase, a functional mutM homologue (1997), Cancer Res., 57, 2151-2156.
[Beloglazova 1997] Beloglazova, N.G.; Petruseva, I.O.; Bulychev, N.V.; Maksakova, G.A.; Johnson, F.; Nevinskii, G.A. Isolation and substrate specificity of apurinic/apyrimidinic endonuclease from human placenta (1997), Mol. Biol., 31, 946-951.
[Chaudhry 1997] Chaudhry, M.A.; Weinfeld, M. Reactivity of human apurinic/apyrimidinic endonuclease and Escherichia coli exonuclease III with bistranded abasic sites in DNA (1997), J. Biol. Chem., 272, 15650-15655.
[Chaudhry 1995] Chaudhry, M.A.; Weinfeld, M. The action of Escherichia coli endonuclease III on multiply damaged sites in DNA (1995), J. Mol. Biol., 249, 914-922.
[Eide 2001] Eide, L.; Luna, L.; Gustad, E.C.; Henderson, P.T.; Essigmann, J.M.; Demple, B.; Seeberg, E. Human endonuclease III acts preferentially on DNA damage opposite guanine residues in DNA (2001), Biochemistry, 40, 6653-6659.
[Grosch 1999] Grosch, S.; Kaina, B. Transcriptional activation of apurinic/apyrimidinic endonuclease (Ape, Ref-1) by oxidative stress requires CREB (1999), Biochem. Biophys. Res. Commun., 261, 859-863.
[Hahn 1999] Hahn, K.; Faustoferri, R.C.; Quivey, R.G., Jr. Induction of an AP endonuclease activity in Streptococcus mutans during growth at low pH (1999), Mol. Microbiol., 31, 1489-1498.
[Hilbert 1997] Hilbert, T.P.; Chaung, W.; Boorstein, R.J.; Cunningham, R.P.; Teebor, G.W. Cloning and expression of the cDNA encoding the human homolog of the DNA repair enzyme, Escherichia coli endonuclease III (1997), J. Biol. Chem., 272, 6733-6740.
[Ikeda 1998] Ikeda, S.; Biswas, T.; Roy, R.; Izumi, T.; Boldogh, I.; Kurosky, A.; Sarker, A.H.; Seki, S.; Mitra, S. Purification and characterization of human NTH1, a homolog of Escherichia coli endonuclease III. Direct identification of Lys-212 as the active nucleophilic residue (1998), J. Biol. Chem., 273, 21585-21593.
[Ishchenko 2003] Ishchenko, A.A.; Sanz, G.; Privezentzev, C.V.; Maksimenko, A.V.; Saparbaev, M. Characterisation of new substrate specificities of Escherichia coli and Saccharomyces cerevisiae AP endonucleases (2003), Nucleic Acids Res., 31, 6344-6353.
[Lebedeva 2002] Lebedeva, N.A.; Khodyreva, S.N.; Favre, A.; Lavrik, O.I. AP endonuclease 1 has no biologically significant 3'->5'-exonuclease activity (2002), Biochem. Biophys. Res. Commun., 300, 182-187.
[Lucas 1999] Lucas, J.A.; Masuda, Y.; Bennett, R.A.O.; Strauss, N.S.; Strauss, P.R. Single-turnover analysis of mutant human apurinic/apyrimidinic endonuclease (1999), Biochemistry, 38, 4958-4964.
[Marenstein 2003] Marenstein, D.R.; Chan, M.K.; Altamirano, A.; Basu, A.K.; Boorstein, R.J.; Cunningham, R.P.; Teebor, G.W. Substrate specificity of human endonuclease III (hNTH1). Effect of human APE1 on hNTH1 activity (2003), J. Biol. Chem., 278, 9005-9012.
[Meadows 2003] Meadows, K.L.; Song, B.; Doetsch, P.W. Characterization of AP lyase activities of Saccharomyces cerevisiae Ntg1p and Ntg2p: implications for biological function (2003), Nucleic Acids Res., 31, 5560-5567.
[Mguyen 2000] Mguyen, L.H.; Barsky, D.; Erzberger, J.P.; Wilson, D.M., 3rd Mapping the protein-DNA interface and the metal-binding site of the major human apurinic/apyrimidinic endonuclease (2000), J. Mol. Biol., 298, 447-459.
[Micolas 1998] Micolas, E.; Beggs, J.M.; Haltiwanger, B.M.; Taraschi, T.F. A new class of DNA glycosylase/apurinic/apyrimidinic lyases that act on specific adenines in single-stranded DNA (1998), J. Biol. Chem., 273, 17216-17220.
[Pope 2002] Pope, M.A.; Porello, S.L.; David, S.S. Escherichia coli apurinic-apyrimidinic endonucleases enhance the turnover of the adenine glycosylase MutY with G:A substrates (2002), J. Biol. Chem., 277, 22605-22615.
[Purmal 1996] Purmal, A.A.; Rabow, L.E.; Lampman, G.W.; Cunningham, R.P.; Kow, Y.W. A common mechanism of action for the N-glycosylase activity of DNA N-glycosylase/AP lyases from E. coli and T4 (1996), Mutat. Res., 364, 193-207.
[Roldan-Arjona 2000] Roldan-Arjona, T.; Garcia-Ortiz, M.V.; Ruiz-Rubio, M.; Ariza, R.R. cDNA cloning, expression and functional characterization of an Arabidopsis thaliana homologue of the Escherichia coli DNA repair enzyme endonuclease III (2000), Plant Mol. Biol., 44, 43-52.
[Sarker 1998] Sarker, A.H.; Ikeda, S.; Nakano, H.; Terato, H.; Ide, H.; Imai, K.; Akiyama, K.; Tsutsui, K.; Bo, Z.; Kubo, K.; Yamamoto, K.; Yasui, A.; Yoshida, M.C.; Seki, S. Cloning and characterization of a mouse homologue (mNthl1) of Escherichia coli endonuclease III (1998), J. Mol. Biol., 282, 761-774.
[Tom 2001] Tom, S.; Ranalli, T.A.; Podust, V.N.; Bambara, R.A. Regulatory roles of p21 and apurinic/apyrimidinic endonuclease 1 in base excision repair (2001), J. Biol. Chem., 276, 48781-48789.
[Unk 2000] Unk, I.; Haracska, L.; Johnson, R.E.; Prakash, S.; Prakash, L. Apurinic endonuclease activity of yeast Apn2 protein (2000), J. Biol. Chem., 275, 22427-22434.
[Xu 2003] Xu, Y.j.; DeMott, M.S.; Hwang, J.T.; Greenberg, M.M.; Demple, B. Action of human apurinic endonuclease (Ape1) on C1'-oxidized deoxyribose damage in DNA (2003), DNA Repair, 2, 175-185.
[Xu 1998] Xu, Y.j.; Kim, E.Y.; Demple, B. Excision of C-4'-oxidized deoxyribose lesions from double-stranded DNA by human apurinic/apyrimidinic endonuclease (Ape1 protein) and DNA polymerase b (1998), J. Biol. Chem., 273, 28837-28844.
[Yoshida 2003] Yoshida, A.; Ueda, T. Human AP endonuclease possesses a significant activity as major 3'-5' exonuclease in human leukemia cells (2003), Biochem. Biophys. Res. Commun., 310, 522-528.
[You 1998] You, H.J.; Swanson, R.L.; Doetsch, P.W. Saccharomyces cerevisiae possesses two functional homologues of Escherichia coli endonuclease III (1998), Biochemistry, 37, 6033-6040.
[Grafstrom 1982c] Grafstrom, R.H.; Park, L.; Grossman, L. Enzymatic repair of pyrimidine dimer-containing DNA. A 5' dimmer DNA glycosylase: 3'apyrimidinic endonuclease mechanism from Micrococcus luteus (1982), J. Biol. Chem., 257, 13456-13474.
[Izumi 2004] Izumi, T.; Schein, C.H.; Oezguen, N.; Feng, Y.; Braun, W. Effects of backbone contacts 3' to the abasic site on the cleavage and the product binding by human apurinic/apyrimidinic endonuclease (APE1) (2004), Biochemistry, 43, 684-689.
[Greenberg 2004] Greenberg, M.M.; Weledji, Y.N.; Kim, J.; Bales, B.C. Repair of oxidized abasic sites by exonuclease III, endonuclease IV, and endonuclease III (2004), Biochemistry, 43, 8178-8183.
[Ali 2005] Ali, M.M.; Hazra, T.K.; Hong, D.; Kow, Y.W. Action of human endonucleases III and VIII upon DNA-containing tandem dihydrouracil (2005), DNA Repair, 4, 679-686.
[Faustoferri 2005] Faustoferri, R.C.; Hahn, K.; Weiss, K.; Quivey, R.G., Jr. Smx nuclease is the major, low-pH-inducible apurinic/apyrimidinic endonuclease in Streptococcus mutans (2005), J. Bacteriol., 187, 2705-2714.
[Salas-Pacheco 2005] Salas-Pacheco, J.M.; Setlow, B.; Setlow, P.; Pedraza-Reyes, M. Role of the Nfo (YqfS) and ExoA apurinic/apyrimidinic endonucleases in protecting Bacillus subtilis spores from DNA damage (2005), J. Bacteriol., 187, 7374-7381.
[van der Kemp 2004] van der Kemp, P.A.; Charbonnier, J.B.; Audebert, M.; Boiteux, S. Catalytic and DNA-binding properties of the human Ogg1 DNA N-glycosylase/AP lyase: biochemical exploration of H270, Q315 and F319, three amino acids of the 8-oxoguanine-binding pocket (2004), Nucleic Acids Res., 32, 570-578.
[Mundle 2009] Mundle, S.T.; Delaney, J.C.; Essigmann, J.M.; Strauss, P.R. Enzymatic mechanism of human apurinic/apyrimidinic endonuclease against a THF AP site model substrate (2009), Biochemistry, 48, 19-26.
[Dyrkheeva 2008] Dyrkheeva, N.S.; Khodyreva, S.N.; Lavrik, O.I. Interaction of APE1 and other repair proteins with DNA duplexes imitating intermediates of DNA repair and replication (2008), Biochemistry (Moscow), 73, 261-272.
[Jiang 2008] Jiang, Y.; Guo, C.; Vasko, M.R.; Kelley, M.R. Implications of apurinic/apyrimidinic endonuclease in reactive oxygen signaling response after cisplatin treatment of dorsal root ganglion neurons (2008), Cancer Res., 68, 6425-6434.
[Guay 2008] Guay, D.; Garand, C.; Reddy, S.; Schmutte, C.; Lebel, M. The human endonuclease III enzyme is a relevant target to potentiate cisplatin cytotoxicity in Y-box-binding protein-1 overexpressing tumor cells (2008), Cancer Sci., 99, 762-769.
[Ibarra 2008] Ibarra, J.R.; Orozco, A.D.; Rojas, J.A.; Lopez, K.; Setlow, P.; Yasbin, R.E.; Pedraza-Reyes, M. Role of the Nfo and ExoA apurinic/apyrimidinic endonucleases in repair of DNA damage during outgrowth of Bacillus subtilis spores (2008), J. Bacteriol., 190, 2031-2038.
[Agger 2008] Agger, S.A.; Lopez-Gallego, F.; Hoye, T.R.; Schmidt-Dannert, C. Identification of sesquiterpene synthases from Nostoc punctiforme PCC 73102 and Nostoc sp. strain PCC 7120 (2008), J. Bacteriol., 190, 6084-6096.
[Zawahir 2009] Zawahir, Z.; Dayam, R.; Deng, J.; Pereira, C.; Neamati, N. Pharmacophore guided discovery of small-molecule human apurinic/apyrimidinic endonuclease 1 inhibitors (2009), J. Med. Chem., 52, 20-32.
[Berquist 2008] Berquist, B.R.; McNeill, D.R.; Wilson, D.M. Characterization of abasic endonuclease activity of human Ape1 on alternative substrates, as well as effects of ATP and sequence context on AP site incision (2008), J. Mol. Biol., 379, 17-27.
[Merluzzi 2008] Merluzzi, S.; Gri, G.; Gattei, V.; Pagano, M.; Pucillo, C. APE/Ref-1 makes fine-tuning of CD40-induced B cell proliferation (2008), Mol. Immunol., 45, 3731-3739.
[Georgiadis 2008] Georgiadis, M.M.; Luo, M.; Gaur, R.K.; Delaplane, S.; Li, X.; Kelley, M.R. Evolution of the redox function in mammalian apurinic/apyrimidinic endonuclease (2008), Mutat. Res., 643, 54-63.
[Castillo-Acosta 2009] Castillo-Acosta, V.M.; Ruiz-Perez, L.M.; Yang, W.; Gonzalez-Pacanowska, D.; Vidal, A.E. Identification of a residue critical for the excision of 3-blocking ends in apurinic/apyrimidinic endonucleases of the Xth family (2009), Nucleic Acids Res., 37, 1829-1842.
[Dagci 2008] Dagci, T.; Armagan, G.; Konyalioglu, S.; Yalcin, A. Alterations in the expression of the apurinic/apyrimidinic endonuclease-1/redox factor-1 (APE/Ref-1) and DNA damage in the caudal region of acute and chronic spinal cord injured rats treated by embryonic neural stem cells (2008), Physiol. Res., 58, 427-434.
[Kim 2010] Kim, S.E.; Gorrell, A.; Rader, S.D.; Lee, C.H. Endoribonuclease activity of human apurinic/apyrimidinic endonuclease 1 revealed by a real-time fluorometric assay (2010), Anal. Biochem., 398, 69-75.
[Al-Attar 2010] Al-Attar, A.; Gossage, L.; Fareed, K.R.; Shehata, M.; Mohammed, M.; Zaitoun, A.M.; Soomro, I.; Lobo, D.N.; Abbotts, R.; Chan, S.; Madhusudan, S. Human apurinic/apyrimidinic endonuclease (APE1) is a prognostic factor in ovarian, gastro-oesophageal and pancreatico-biliary cancers (2010), Br. J. Cancer, 102, 704-709.
[Barraza-Salas 2010] Barraza-Salas, M.; Ibarra-Rodriguez, J.R.; Mellado, S.J.; Salas-Pacheco, J.M.; Setlow, P.; Pedraza-Reyes, M. Effects of forespore-specific overexpression of apurinic/apyrimidinic endonuclease Nfo on the DNA-damage resistance properties of Bacillus subtilis spores (2010), FEMS Microbiol. Lett., 302, 159-165.
[Timofeyeva 2009] Timofeyeva, N.A.; Koval, V.V.; Knorre, D.G.; Zharkov, D.O.; Saparbaev, M.K.; Ishchenko, A.A.; Fedorova, O.S. Conformational dynamics of human AP endonuclease in base excision and nucleotide incision repair pathways (2009), J. Biomol. Struct. Dyn., 26, 637-652.
[Zhang-Akiyama 2009] Zhang-Akiyama, Q.M.; Morinaga, H.; Kikuchi, M.; Yonekura, S.; Sugiyama, H.; Yamamoto, K.; Yonei, S. KsgA, a 16S rRNA adenine methyltransferase, has a novel DNA glycosylase/AP lyase activity to prevent mutations in Escherichia coli (2009), Nucleic Acids Res., 37, 2116-2125.
[Yu 2010] Yu, E.; Gaucher, S.P.; Hadi, M.Z. Probing conformational changes in Ape1 during the progression of base excision repair (2010), Biochemistry, 49, 3786-3796.
[Su 2011] Su, D.; Delaplane, S.; Luo, M.; Rempel, D.; Vu, B.; Kelley, M.; Gross, M.; Georgiadis, M. Interactions of apurinic/apyrimidinic endonuclease with a redox inhibitor: Evidence for an alternate conformation of the enzyme (2011), Biochemistry, 50, 82-92.
[Kim 2011] Kim, W.C.; Berquist, B.R.; Chohan, M.; Uy, C.; Wilson, D.M.; Lee, C.H. Characterization of the endoribonuclease active site of human apurinic/apyrimidinic endonuclease 1 (2011), J. Mol. Biol., 411, 960-971.
[Banos 2010] Banos, B.; Villar, L.; Salas, M.; de Vega, M. Intrinsic apurinic/apyrimidinic (AP) endonuclease activity enables Bacillus subtilis DNA polymerase X to recognize, incise, and further repair abasic sites (2010), Proc. Natl. Acad. Sci. USA, 107, 19219-19224.
[Chung 2001] Chung, J.H.; Suh, M.J.; Park, Y.I.; Tainer, J.A.; Han, Y.S. Repair activities of 8-oxoguanine DNA glycosylase from Archaeoglobus fulgidus, a hyperthermophilic archaeon (2001), Mutat. Res., 486, 99-111.
[Sartori 2004] Sartori, A.A.; Lingaraju, G.M.; Hunziker, P.; Winkler, F.K.; Jiricny, J. Pa-AGOG, the founding member of a new family of archaeal 8-oxoguanine DNA-glycosylases (2004), Nucleic Acids Res., 32, 6531-6539.
[Joldybayeva 2014] Joldybayeva, B.; Prorok, P.; Grin, I.R.; Zharkov, D.O.; Ishenko, A.A.; Tudek, B.; Bissenbaev, A.K.; Saparbaev, M. Cloning and characterization of a wheat homologue of apurinic/apyrimidinic endonuclease Ape1L (2014), PLoS ONE, 9, e92963.
[Dyrkheeva 2016] Dyrkheeva, N.S.; Lebedeva, N.A.; Lavrik, O.I. AP endonuclease 1 as a key enzyme in repair of apurinic/apyrimidinic sites (2016), Biochemistry (Moscow), 81, 951-967 .
[Ilina 2018] Ilina, E.S.; Khodyreva, S.N.; Lavrik, O.I. Unusual interaction of human apurinic/apyrimidinic endonuclease 1 (APE1) with abasic sites via the Schiff-base-dependent mechanism (2018), Biochimie, 150, 88-99 .
[Kotera 2015] Kotera, N.; Poyer, F.; Granzhan, A.; Teulade-Fichou, M.P. Efficient inhibition of human AP endonuclease 1 (APE1) via substrate masking by abasic site-binding macrocyclic ligands (2015), Chem. Commun. (Camb.), 51, 15948-15951 .
[Kladova 2018] Kladova, O.A.; Bazlekowa-Karaban, M.; Baconnais, S.; Pietrement, O.; Ishchenko, A.A.; Matkarimov, B.T.; Iakovlev, D.A.; Vasenko, A.; Fedorova, O.S.; Le Cam, E.; Tudek, B.; Kuznetsov, N.A.; Saparbaev, M. The role of the N-terminal domain of human apurinic/apyrimidinic endonuclease 1, APE1, in DNA glycosylase stimulation (2018), DNA Repair, 64, 10-25 .
[Kuznetsov 2015] Kuznetsov, N.A.; Kladova, O.A.; Kuznetsova, A.A.; Ishchenko, A.A.; Saparbaev, M.K.; Zharkov, D.O.; Fedorova, O.S. Conformational dynamics of DNA repair by Escherichia coli endonuclease III (2015), J. Biol. Chem., 290, 14338-14349 .
[Miroshnikova 2016] Miroshnikova, A.D.; Kuznetsova, A.A.; Vorobjev, Y.N.; Kuznetsov, N.A.; Fedorova, O.S. Effects of mono- and divalent metal ions on DNA binding and catalysis of human apurinic/apyrimidinic endonuclease 1 (2016), Mol. Biosyst., 12, 1527-1539 .
[Kuznetsov 2016] Kuznetsov, N.A.; Kupryushkin, M.S.; Abramova, T.V.; Kuznetsova, A.A.; Miroshnikova, A.D.; Stetsenko, D.A.; Pyshnyi, D.V.; Fedorova, O.S. New oligonucleotide derivatives as unreactive substrate analogues and potential inhibitors of human apurinic/apyrimidinic endonuclease APE1 (2016), Mol. Biosyst., 12, 67-75 .
[Kuznetsova 2018a] Kuznetsova, A.A.; Fedorova, O.S.; Kuznetsov, N.A. Kinetic features of 30-50 exonuclease activity of human AP-endonuclease APE1 (2018), Molecules, 23, E2101 .
[Turgimbayeva 2018] Turgimbayeva, A.; Abeldenov, S.; Zharkov, D.O.; Ishchenko, A.A.; Ramankulov, Y.; Saparbaev, M.; Khassenov, B. Characterization of biochemical properties of an apurinic/apyrimidinic endonuclease from Helicobacter pylori (2018), PLoS ONE, 13, e0202232 .